Reaction: NAD+ + Pregnanediol <-> NADH + H+ + 3alpha-Hydroxy-5beta-pregnane-20-one (SABIO-RK)